A drug

Properties:
Formula: C18H26FN3O6
Exact mass: 399.1806
Mol weight: 399.41

Efficacy:
Antiviral, NS5B polymerase inhibitor

Targets:
HCV NS5B polymerase

Pathways of the targets:
Viral genome structure (ko03230)
Viral replication (ko03240)
Hepatitis C (ko05160)

Class:
Antiviral
DG01440  Arabinofuranosyl type antiviral
DG03198  Anti-HCV agent
DG02000  HCV NS5B polymerase inhibitor

This drug is Mericitabine (USAN/INN).
KEGG drug D10477

Classification:
Drug groups > Antiviral > DG01440  Arabinofuranosyl type antiviral
Drug groups > Antiviral > DG03198  Anti-HCV agent > DG02000  HCV NS5B polymerase inhibitor
Antimicrobials > Antivirals > Genome replication inhibitor > HCV NS5A/NS5B inhibitor

Comment:
Treatment of hepatitis C

Cross-references:
CAS: 940908-79-2
PubChem: 172232570
